MNXR199283: reaction in the MetaNetX namespace

Reaction: 4-oxocyclohex-2-ene-1-carboxylate (MNXM1410623) = 4-oxocyclohexa-2,5-diene-1-carboxylate (MNXM1410624)
Not balanced or not checked.

The same reaction in each source database:
- KEGG R13325: 4-Oxocyclohex-2-ene-1-carboxylate <=> 4-Oxocyclohex-2,5-dienecarboxylate
